beta-D-Mannoside (cpd12117) in ModelSEED biochemistry

formula C6H11O6R, charge 0, mass 180.0; SMILES *O[C@@H]1O[C@H](CO)[C@@H](O)[C@H](O)[C@@H]1O

KEGG C02478

Consumed in:
- H2O + beta-D-Mannoside <=> D-Mannose + ROH (rxn14256, EC 3.2.1.25)
- H2O + beta-D-Mannoside <=> ROH + alpha-D-Mannose (rxn15766, EC 3.2.1.25)
- H2O + beta-D-Mannoside <=> beta-D-Mannose + ROH (rxn15767, EC 3.2.1.25)